Reaction: beta-D-4-deoxy-Delta(4)-GlcpA-(1->3)-beta-D-GlcpNAc + H2O = N-acetyl-beta-D-galactosamine + 5-dehydro-4-deoxy-D-glucuronate
Mass and charge balanced.
Compounds:
- beta-D-4-deoxy-Delta(4)-GlcpA-(1->3)-beta-D-GlcpNAc (MNXM1106091; chebi:63280), C14H20NO11, charge -1, SMILES CC(=O)N[C@@H]1[C@@H](O[C@@H]2OC(C(=O)[O-])=C[C@H](O)[C@H]2O)[C@H](O)[C@@H](CO)O[C@H]1O
- H2O (WATER; mnx:WATER), H2O, charge 0, SMILES [H]O[H]
- N-acetyl-beta-D-galactosamine (MNXM2543; chebi:28497), C8H15NO6, charge 0, SMILES CC(=O)N[C@@H]1[C@@H](O)[C@@H](O)[C@@H](CO)O[C@H]1O
- 5-dehydro-4-deoxy-D-glucuronate (MNXM729033; chebi:17117), C6H7O6, charge -1, SMILES O=C[C@H](O)[C@@H](O)CC(=O)C(=O)[O-]

The same reaction in each source database:
- Rhea: beta-D-4-deoxy-Delta(4)-GlcpA-(1->3)-beta-D-GlcpNAc + H2O = 5-dehydro-4-deoxy-D-glucuronate + N-acetyl-beta-D-galactosamine

Names: gellan tetrasaccharide unsaturated glucuronosyl hydrolase
EC numbers: 3.2.1.179 (gellan tetrasaccharide unsaturated glucuronosyl hydrolase)
Source identifiers: Rhea 31659
MetaNetX MNXR166720
